Curated chemical-gene interactions, Comparative Toxicogenomics Database
Organism: Rattus norvegicus

Interactions in context:
- the compound binds to and results in decreased activity of HRH3 protein (PMID 17169555)

Compound: pyrrolidine (MeSH C032519)
